A drug group

Class
* Cardiovascular agent
* DG01739  Peripherally-acting antiadrenergic
* Neuropsychiatric agent
* DG03085  Selective norepinephrine reuptake inhibitor (NRI)
* Ophthalmic agent
* DG03201  Intraocular pressure lowering agent

The drug group described above: Guanethidine
KEGG drug group DG00258

Members
* D08030  Guanethidine (INN)
* D02237  Guanethidine sulfate (USAN)
* D04382  Guanethidine monosulfate (USP); Guanethidine sulfate (JP18)

Comment
* ATC code: C02CC02 S01EX01
